diacylglycerol O-acyltransferase
Rhea reaction RHEA:10868

Enzyme classification: EC 2.3.1.20, diacylglycerol O-acyltransferase
Equation: an acyl-CoA + a 1,2-diacyl-sn-glycerol = a triacyl-sn-glycerol + CoA
Left side:
- an acyl-CoA [acyl-CoA(4−)]: CHEBI:58342; formula C22H31N7O17P3SR, charge -4; SMILES [1*]C(=O)SCCNC(=O)CCNC(=O)[C@H](O)C(C)(C)COP(=O)([O-])OP(=O)([O-])OC[C@H]1O[C@@H](n2cnc3c(N)ncnc32)[C@H](O)[C@@H]1OP(=O)([O-])[O-]
- a 1,2-diacyl-sn-glycerol [1,2-diacyl-sn-glycerol]: CHEBI:17815; formula C5H6O5R2, charge 0; SMILES [1*]C(=O)OC[C@H](CO)OC([2*])=O
Right side:
- a triacyl-sn-glycerol [triacyl-sn-glycerol]: CHEBI:64615; formula C6H5O6R3, charge 0; SMILES [1*]C(=O)OC[C@H](COC([3*])=O)OC([2*])=O
- CoA [coenzyme A(4−)]: CHEBI:57287; formula C21H32N7O16P3S, charge -4; SMILES CC(C)(COP(=O)([O-])OP(=O)([O-])OC[C@H]1O[C@@H](n2cnc3c(N)ncnc32)[C@H](O)[C@@H]1OP(=O)([O-])[O-])[C@@H](O)C(=O)NCCC(=O)NCCS
Reaction SMILES (left to right): [1*]C(=O)SCCNC(=O)CCNC(=O)[C@H](O)C(C)(C)COP(=O)([O-])OP(=O)([O-])OC[C@H]1O[C@@H](N2C=NC3=C2N=CN=C3N)[C@H](O)[C@@H]1OP(=O)([O-])[O-].[1*]C(=O)OC[C@H](CO)OC([2*])=O>>[1*]C(=O)OC[C@H](COC([3*])=O)OC([2*])=O.CC(C)(COP(=O)([O-])OP(=O)([O-])OC[C@H]1O[C@@H](N2C=NC3=C2N=CN=C3N)[C@H](O)[C@@H]1OP(=O)([O-])[O-])[C@@H](O)C(=O)NCCC(=O)NCCS
Status: approved, chemically balanced.
Gene Ontology function: GO:0004144 diacylglycerol O-acyltransferase activity
Cross-references: MetaCyc DIACYLGLYCEROL-O-ACYLTRANSFERASE-RXN; KEGG R02251
General form of 5 reaction(s):
- 1,2-di-(9Z-octadecenoyl)-sn-glycerol + hexadecanoyl-CoA = 1,2-di-(9Z)-octadecenoyl-3-hexadecanoyl-sn-glycerol + CoA (RHEA:38163)
- 1,2-di-(9Z-octadecenoyl)-sn-glycerol + (9Z)-octadecenoyl-CoA = 1,2,3-tri-(9Z-octadecenoyl)-glycerol + CoA (RHEA:38219)
- 1-hexadecanoyl-2-(9Z-octadecenoyl)-sn-glycerol + hexadecanoyl-CoA = 1,3-dihexadecanoyl-2-(9Z-octadecenoyl)glycerol + CoA (RHEA:38299)
- 1-octadecanoyl-2-(5Z,8Z,11Z,14Z-eicosatetraenoyl)-sn-glycerol + (9Z)-octadecenoyl-CoA = 1-octadecanoyl-2-(5Z,8Z,11Z,14Z)-eicosatetraenoyl-3-(9Z)-octadecenoyl-sn-glycerol + CoA (RHEA:38307)
- 1,2-di-(12R-hydroxy-9Z-octadecenoyl)-sn-glycerol + (12R)-hydroxy-(9Z)-octadecenoyl-CoA = 1,2,3-tri-(12R-hydroxy-9Z-octadecenoyl)-glycerol + CoA (RHEA:56536)

Enzymes curated in Swiss-Prot (116 proteins, 36 organisms):
- Acinetobacter baylyi (strain ATCC 33305 / BD413 / ADP1): atfA, O-acyltransferase WSD (Q8GGG1; experimental; PMID:12502715, PMID:15687201)
- Arabidopsis thaliana (Mouse-ear cress): WSD3, Wax ester synthase/diacylglycerol acyltransferase 3 (F4IU14; by similarity); WSD11, Wax ester synthase/diacylglycerol acyltransferase 11 (Q5KS41; by similarity); WSD1, Wax ester synthase/diacylglycerol acyltransferase 1 (Q93ZR6; experimental; PMID:18621978); WSD7, Wax ester synthase/diacylglycerol acyltransferase 7 (Q94CK0; by similarity); DGAT2, Diacylglycerol O-acyltransferase 2 (Q9ASU1; experimental; PMID:23770095); DGAT3, Diacylglycerol O-acyltransferase 3 (Q9C5W0; experimental; PMID:30467384, PMID:22760209); WSD2, Wax ester synthase/diacylglycerol acyltransferase 2 (Q9C7H4; by similarity); WSD8, Wax ester synthase/diacylglycerol acyltransferase 8 (Q9FFE8; by similarity); WSD10, Wax ester synthase/diacylglycerol acyltransferase 10 (Q9FK04; by similarity); WSD9, Wax ester synthase/diacylglycerol acyltransferase 9 (Q9FK89; by similarity); WSD6, Wax ester synthase/diacylglycerol acyltransferase 6 (Q9M3B1; by similarity); WSD5, Wax ester synthase/diacylglycerol acyltransferase 5 (Q9M3B2; by similarity); WSD4, Wax ester synthase/diacylglycerol acyltransferase 4 (Q9M3B3; by similarity); DGAT1, Diacylglycerol O-acyltransferase 1 (Q9SLD2; physiological direction left-to-right; experimental; PMID:11171171)
- Bos taurus (Bovine): TMEM68, DGAT1/2-independent enzyme synthesizing storage lipids (Q0VCR6; physiological direction left-to-right; by similarity); DGAT2, Diacylglycerol O-acyltransferase 2 (Q70VZ8; physiological direction left-to-right; by similarity); DGAT1, Diacylglycerol O-acyltransferase 1 (Q8MK44; physiological direction left-to-right; experimental; PMID:18704537)
- Glycine max (Soybean) (Glycine hispida): DGAT3-2, Diacylglycerol O-acyltransferase 3-2 (I1MRZ6; experimental; PMID:35693158); DGAT1B, Diacylglycerol O-acyltransferase 1B (I1MSF2; experimental; PMID:23322364); DGAT2D, Diacylglycerol O-acyltransferase 2D (K7K424; experimental; PMID:27345221); DGAT1C, Diacylglycerol O-acyltransferase 1C (K7LC65; curator inference); DGAT3-1, Diacylglycerol O-acyltransferase 3-1 (K7LZ65; by similarity); DGAT1A, Diacylglycerol O-acyltransferase 1A (Q5GKZ7; experimental; PMID:23322364)
- Homo sapiens (Human): DGAT1, Diacylglycerol O-acyltransferase 1 (O75907; physiological direction left-to-right; experimental; PMID:16214399, PMID:32433610, PMID:32433611); MOGAT2, 2-acylglycerol O-acyltransferase 2 (Q3SYC2; physiological direction left-to-right; experimental; PMID:18768481); AWAT2, Acyl-CoA wax alcohol acyltransferase 2 (Q6E213; physiological direction left-to-right; experimental; PMID:16106050); MOGAT3, 2-acylglycerol O-acyltransferase 3 (Q86VF5; physiological direction left-to-right; experimental; PMID:12618427, PMID:27184406); TMEM68, DGAT1/2-independent enzyme synthesizing storage lipids (Q96MH6; physiological direction left-to-right; by similarity); DGAT2, Diacylglycerol O-acyltransferase 2 (Q96PD7; physiological direction left-to-right; experimental; PMID:16214399, PMID:27184406)
- Mus musculus (Mouse): Awat2, Acyl-CoA wax alcohol acyltransferase 2 (Q6E1M8; physiological direction left-to-right; by similarity); Mogat2, 2-acylglycerol O-acyltransferase 2 (Q80W94; physiological direction left-to-right; experimental; PMID:12730219); Tmem68, DGAT1/2-independent enzyme synthesizing storage lipids (Q9D850; physiological direction left-to-right; experimental; PMID:36768334); Dgat2, Diacylglycerol O-acyltransferase 2 (Q9DCV3; physiological direction left-to-right; experimental; PMID:15834126, PMID:16106050); Dgat1, Diacylglycerol O-acyltransferase 1 (Q9Z2A7; physiological direction left-to-right; experimental; PMID:19028692, PMID:20876538)
- Mycobacterium tuberculosis (strain ATCC 25618 / H37Rv): Rv0895, Putative diacyglycerol O-acyltransferase Rv0895 (P9WKA3; by similarity); Rv3740c, Putative diacyglycerol O-acyltransferase Rv3740c (P9WKA5; experimental; PMID:15262939); Rv3480c, Putative diacyglycerol O-acyltransferase Rv3480c (P9WKA7; experimental; PMID:15262939); Rv3371, Putative diacyglycerol O-acyltransferase Rv3371 (P9WKA9; experimental; PMID:15262939); Rv3087, Putative diacyglycerol O-acyltransferase Rv3087 (P9WKB1; experimental; PMID:15262939); Rv2484c, Putative diacyglycerol O-acyltransferase Rv2484c (P9WKB3; by similarity); Rv2285, Putative diacyglycerol O-acyltransferase Rv2285 (P9WKB5; experimental; PMID:15262939); Rv0221, Putative diacyglycerol O-acyltransferase Rv0221 (P9WKB7; experimental; PMID:15262939); Rv1760, Putative diacyglycerol O-acyltransferase Rv1760 (P9WKB9; experimental; PMID:15262939); Rv1425, Putative diacyglycerol O-acyltransferase Rv1425 (P9WKC1; by similarity); tgs4, Probable diacyglycerol O-acyltransferase Tgs4 (P9WKC3; experimental; PMID:15262939); tgs3, Probable diacyglycerol O-acyltransferase tgs3 (P9WKC5; experimental; PMID:15262939); tgs2, Probable diacyglycerol O-acyltransferase tgs2 (P9WKC7; experimental; PMID:15262939); tgs1, Probable diacyglycerol O-acyltransferase tgs1 (P9WKC9; experimental; PMID:15262939); fbpC, Diacylglycerol acyltransferase/mycolyltransferase Ag85C (P9WQN9); fbpB, Diacylglycerol acyltransferase/mycolyltransferase Ag85B (P9WQP1); fbpA, Diacylglycerol acyltransferase/mycolyltransferase Ag85A (P9WQP3; experimental; PMID:21819455)
- Ricinus communis (Castor bean): DGAT2, Diacylglycerol O-acyltransferase 2 (A1A442; physiological direction left-to-right; experimental; PMID:17084870)
- Saccharomyces cerevisiae (strain ATCC 204508 / S288c) (Baker's yeast): DGA1, Diacylglycerol O-acyltransferase 1 (Q08650; experimental; PMID:20225889, PMID:20554061)
- Schizosaccharomyces pombe (strain 972 / ATCC 24843) (Fission yeast): dga1, Diacylglycerol O-acyltransferase 1 (O74850; experimental; PMID:12963726)
- Synechocystis sp. (strain ATCC 27184 / PCC 6803 / Kazusa): dgat, Plastoquinone/plastoquinol acyltransferase (P73931; experimental; PMID:39581854, PMID:32123083, PMID:40314852, PMID:40403160)
- Umbelopsis ramanniana (Oleaginous fungus) (Mortierella ramanniana): DGAT2B, Diacylglycerol O-acyltransferase 2B (Q96UY1; experimental; PMID:11481333); DGAT2A, Diacylglycerol O-acyltransferase 2A (Q96UY2; experimental; PMID:11481333)
- Chlorocebus aethiops (Green monkey) (Cercopithecus aethiops): DGAT1, Diacylglycerol O-acyltransferase 1 (Q9GMF1; physiological direction left-to-right; by similarity)
- Corylus americana (American hazelnut): DGAT1, Diacylglycerol O-acyltransferase 1 (A0A161IUT7; curator inference)
- Danio rerio (Zebrafish) (Brachydanio rerio): dgat2, Diacylglycerol O-acyltransferase 2 (Q4V9F0; physiological direction left-to-right; by similarity)
- Dictyostelium discoideum (Social amoeba): dgat2, Diacylglycerol O-acyltransferase 2 (Q54GC1; physiological direction left-to-right; by similarity); dgat1, Diacylglycerol O-acyltransferase 1 (Q55BH9; physiological direction left-to-right; by similarity)
- Eremothecium gossypii (strain ATCC 10895 / CBS 109.51 / FGSC 9923 / NRRL Y-1056) (Yeast) (Ashbya gossypii): DGA1, Diacylglycerol O-acyltransferase 1 (Q75BY0; by similarity)
- Gallus gallus (Chicken): TMEM68, DGAT1/2-independent enzyme synthesizing storage lipids (Q5ZJD8; physiological direction left-to-right; by similarity)
- Mycobacterium avium: fbpA, Diacylglycerol acyltransferase/mycolyltransferase Ag85A (O52956); fbpC, Diacylglycerol acyltransferase/mycolyltransferase Ag85C (O52972); fbpB, Diacylglycerol acyltransferase/mycolyltransferase Ag85B (Q06947)
- Mycobacterium bovis (strain ATCC BAA-935 / AF2122/97): fbpC, Diacylglycerol acyltransferase/mycolyltransferase Ag85C (P0A4V5); BQ2027_MB3154C, Putative diacyglycerol O-acyltransferase Mb3154c (P0A651; by similarity); fbpA, Diacylglycerol acyltransferase/mycolyltransferase Ag85A (P0C2T1); fbpB, Diacylglycerol acyltransferase/mycolyltransferase Ag85B (P0C2T2); BQ2027_MB0919, Putative diacyglycerol O-acyltransferase Mb0919 (P67205; by similarity); BQ2027_MB2306, Putative diacyglycerol O-acyltransferase Mb2306 (P67207; by similarity); BQ2027_MB3115, Putative diacyglycerol O-acyltransferase Mb3115 (P67209; by similarity); BQ2027_MB3761C, Putative diacyglycerol O-acyltransferase Mb3761c (P67211; by similarity)
- Mycobacterium bovis (strain BCG / Pasteur 1173P2): fbpB, Diacylglycerol acyltransferase/mycolyltransferase Ag85B (A1KJU9); fbpA, Diacylglycerol acyltransferase/mycolyltransferase Ag85A (A1KQD8)
- Mycobacterium gordonae: fbpA, Diacylglycerol acyltransferase/mycolyltransferase Ag85A (O06052)
- Mycobacterium intracellulare (strain ATCC 13950 / DSM 43223 / JCM 6384 / NCTC 13025 / 3600): fbpB, Diacylglycerol acyltransferase/mycolyltransferase Ag85B (Q49575)
- Mycobacterium kansasii: fbpB, Diacylglycerol acyltransferase/mycolyltransferase Ag85B (P21160)
- Mycobacterium leprae (strain TN): fbpB, Diacylglycerol acyltransferase/mycolyltransferase Ag85B (P31951); fbpA, Diacylglycerol acyltransferase/mycolyltransferase Ag85A (Q05861); fbpC, Diacylglycerol acyltransferase/mycolyltransferase Ag85C (Q05862)
- Mycobacterium marinum: fbpA, Diacylglycerol acyltransferase/mycolyltransferase Ag85A (Q9KH57)
- Mycobacterium scrofulaceum: fbpB, Diacylglycerol acyltransferase/mycolyltransferase Ag85B (Q50397)
- Mycobacterium tuberculosis (strain ATCC 25177 / H37Ra): fbpB, Diacylglycerol acyltransferase/mycolyltransferase Ag85B (A5U3Q3)
- Mycobacterium tuberculosis (strain CDC 1551 / Oshkosh): MT0919, Putative diacyglycerol O-acyltransferase MT0919 (P9WKA2; by similarity); MT3848, Putative diacyglycerol O-acyltransferase MT3848 (P9WKA4; by similarity); MT3584, Putative diacyglycerol O-acyltransferase MT3584 (P9WKA6; by similarity); MT3481, Putative diacyglycerol O-acyltransferase MT3481 (P9WKA8; by similarity); MT3172, Putative diacyglycerol O-acyltransferase MT3172 (P9WKB0; by similarity); MT2557, Putative diacyglycerol O-acyltransferase MT2557 (P9WKB2; by similarity); MT2343, Putative diacyglycerol O-acyltransferase MT2343 (P9WKB4; by similarity); MT0231, Putative diacyglycerol O-acyltransferase MT0231 (P9WKB6; by similarity); MT1809, Putative diacyglycerol O-acyltransferase MT1809 (P9WKB8; by similarity); MT1468, Putative diacyglycerol O-acyltransferase MT1468 (P9WKC0; by similarity); tgs4, Probable diacyglycerol O-acyltransferase Tgs4 (P9WKC2; by similarity); tgs3, Probable diacyglycerol O-acyltransferase tgs3 (P9WKC4; by similarity); tgs2, Probable diacyglycerol O-acyltransferase tgs2 (P9WKC6; by similarity); tgs1, Probable diacyglycerol O-acyltransferase tgs1 (P9WKC8; by similarity); fbpC, Diacylglycerol acyltransferase/mycolyltransferase Ag85C (P9WQN8); fbpB, Diacylglycerol acyltransferase/mycolyltransferase Ag85B (P9WQP0); fbpA, Diacylglycerol acyltransferase/mycolyltransferase Ag85A (P9WQP2)
- Mycobacterium ulcerans: fbpA, Diacylglycerol acyltransferase/mycolyltransferase Ag85A (P58248)
- Mycolicibacterium smegmatis (strain ATCC 700084 / mc(2)155) (Mycobacterium smegmatis): fbpB, Diacylglycerol acyltransferase/mycolyltransferase Ag85B (A0QU51)
- Oryza sativa subsp. japonica (Rice): DGAT1-2, Diacylglycerol O-acyltransferase 1-2 (A0A0P0WY03; curator inference); DGAT1-1, Diacylglycerol O-acyltransferase 1-1 (Q5I396; curator inference)
- Picosynechococcus sp. (strain ATCC 27264 / PCC 7002 / PR-6) (Agmenellum quadruplicatum): plsC, Plastoquinone/plastoquinol acyltransferase (P0DYI0; curator inference; PMID:40314852)
- Rattus norvegicus (Rat): Dgat2, Diacylglycerol O-acyltransferase 2 (Q5FVP8; physiological direction left-to-right; by similarity); Dgat1, Diacylglycerol O-acyltransferase 1 (Q9ERM3; physiological direction left-to-right; by similarity)
- Xenopus laevis (African clawed frog): mogat2-a, 2-acylglycerol O-acyltransferase 2-A (Q2KHS5; physiological direction left-to-right; by similarity); mogat2-b, 2-acylglycerol O-acyltransferase 2-B (Q5M7F4; physiological direction left-to-right; by similarity); dgat2, Diacylglycerol O-acyltransferase 2 (Q6PAZ3; physiological direction left-to-right; by similarity)
- Xenopus tropicalis (Western clawed frog) (Silurana tropicalis): mogat2, 2-acylglycerol O-acyltransferase 2 (Q5M8H5; physiological direction left-to-right; by similarity); dgat2, Diacylglycerol O-acyltransferase 2 (Q6P342; physiological direction left-to-right; by similarity)

Literature: PMID:36768334, PMID:14521909, PMID:9756920, PMID:11481335
